# protein-synthesizing GTPase
EC 3.6.5.3
Class: Hydrolases > Acting on acid anhydrides > Acting on GTP to facilitate cellular and subcellular movement
Systematic name: GTP phosphohydrolase (mRNA-translation-assisting)
Also called: elongation factor (EF); initiation factor (IF); peptide-release or termination factor

Reaction:
* GTP + H2O = GDP + phosphate

Reactions in KEGG:
* GTP + H2O <=> GDP + Orthophosphate (R00335)

Substrates:
* GTP; H2O

Products:
* GDP; phosphate

Comment:
* This enzyme comprises a family of proteins involved in prokaryotic as well as eukaryotic protein synthesis. In the initiation factor complex, it is IF-2b (98 kDa) that binds GTP and subsequently hydrolyses it in prokaryotes. In eukaryotes, it is eIF-2 (150 kDa) that binds GTP. In the elongation phase, the GTP-hydrolysing proteins are the EF-Tu polypeptide of the prokaryotic transfer factor (43 kDa), the eukaryotic elongation factor EF-1alpha (53 kDa), the prokaryotic EF-G (77 kDa), the eukaryotic EF-2 (70-110 kDa) and the signal recognition particle that play a role in endoplasmic reticulum protein synthesis (325 kDa). EF-Tu and EF-1alpha catalyse binding of aminoacyl-tRNA to the ribosomal A-site, while EF-G and EF-2 catalyse the translocation of peptidyl-tRNA from the A-site to the P-site. GTPase activity is also involved in polypeptide release from the ribosome with the aid of the pRFs and eRFs.

History:
* EC 3.6.5.3 created 2000 as EC 3.6.1.48, transferred 2003 to EC 3.6.5.3

References:
* Kurzchalia TV et al. GTP interacts with the gamma-subunit of eukaryotic initiation factor eIF-2. FEBS Lett 175:313-6 (1984) PMID:6566615
* Kisselev LL and Frolova LYu. Termination of translation in eukaryotes. Biochem Cell Biol 73:1079-86 (1995) PMID:8722024
* Rodnina MV et al. Hydrolysis of GTP by elongation factor G drives tRNA movement on the ribosome. Nature 385:37-41 (1997) PMID:8985244
* Freistroffer DV et al. Release factor RF3 in E.coli accelerates the dissociation of release factors RF1 and RF2 from the ribosome in a GTP-dependent manner. EMBO J 16:4126-33 (1997) PMID:9233821
* Krab IM and Parmeggiani A. EF-Tu, a GTPase odyssey. Biochim Biophys Acta 1443:1-22 (1998) PMID:9838020
